Ptdss2 (Phosphatidylserine synthase 2, Q9Z1X2), Mus musculus
============================================================

Lipid metabolism enzyme curated in SwissLipids (SLP:000000710). Curated reactions: 8.

1. 1-hexadecanoyl-2-(9Z-octadecenoyl)-sn-glycero-3-phosphoethanolamine + L-serine => 1-hexadecanoyl-2-(9Z-octadecenoyl)-sn-glycero-3-phospho-L-serine + ethanolamine (RHEA:41485)
2. L-serine + 1-hexadecanoyl-2-(4Z,7Z,10Z,13Z,16Z,19Z-docosahexaenoyl)-sn-glycero-3-phosphoethanolamine => 1-hexadecanoyl-2-(4Z,7Z,10Z,13Z,16Z,19Z-docosahexaenoyl)-sn-glycero-3-phospho-L-serine + ethanolamine (RHEA:41489)
3. L-serine + 1-octadecanoyl-2-(5Z,8Z,11Z,14Z-eicosatetraenoyl)-sn-glycero-3-phosphoethanolamine => ethanolamine + 1-octadecanoyl-2-(5Z,8Z,11Z,14Z-eicosatetraenoyl)-sn-glycero-3-phospho-L-serine (RHEA:41501)
4. L-serine + 1-octadecanoyl-2-(4Z,7Z,10Z,13Z,16Z,19Z-docosahexaenoyl)-sn-glycero-3-phosphoethanolamine => 1-octadecanoyl-2-(4Z,7Z,10Z,13Z,16Z,19Z-docosahexaenoyl)-sn-glycero-3-phospho-L-serine + ethanolamine (RHEA:41493)
5. L-serine + 1-O-(1Z-octadecenyl)-2-(4Z,7Z,10Z,13Z,16Z,19Z-docosahexaenoyl)-sn-glycero-3-phosphoethanolamine => ethanolamine + 1-O-(1Z-octadecenyl)-2-(4Z,7Z,10Z,13Z,16Z,19Z-docosahexaenoyl)-sn-glycero-3-phospho-L-serine (RHEA:41497)
6. L-serine + 1-octadecanoyl-2-(9Z-octadecenoyl)-sn-glycero-3-phosphoethanolamine => 1-octadecanoyl-2-(9Z-octadecenoyl)-sn-glycero-3-phospho-L-serine + ethanolamine (RHEA:40796)
7. 1-O-(1Z-octadecenyl)-2-(9Z-octadecenoyl)-sn-glycero-3-phosphoethanolamine + L-serine => ethanolamine + 1-O-(1Z-octadecenyl)-2-(9Z-octadecenoyl)-sn-glycero-3-phospho-L-serine (RHEA:41601)
8. L-serine + 1-O-(1Z-octadecenyl)-2-(5Z,8Z,11Z,14Z-eicosatetraenoyl)-sn-glycero-3-phosphoethanolamine => ethanolamine + 1-O-(1Z-octadecenyl)-2-(5Z,8Z,11Z,14Z-eicosatetraenoyl)-sn-glycero-3-phospho-L-serine (RHEA:41605)